Text mining of the figure suggests these Homo sapiens genes: ACSF3, DLAT, DLD, PDHA1, PDHA2, PDHB, PDHX

Caption: Schematic representation of the compensatory/ adaptive mechanisms of upregulation of mitochondrial β-oxidation in response to hypofunctional mtFASII pathway due to mutations in ACSF3 gene. Figure modified and adapted from []
Paper: Brain metabolism and neurological symptoms in combined malonic and methylmalonic aciduria. Sara Tucci. Orphanet J Rare Dis. 2020;15:27. PMC6977288, F1
Pathway figure: Compensatory/ adaptive mechanisms of upregulation of mitochondrial Beta-oxidation in response to hypofunctional mtFASII pathway due to mutations in ACSF3 gene
